Organism: Anaeromyxobacter dehalogenans (strain ATCC BAA-258 / DSM 21875 / 2CP-1)

Sub-pathway: AMP from IMP
Step 1 of 2: Adenylosuccinate synthetase, gene purA (A2cp1_2691), UniProt B8JDH9, EC 6.3.4.4
  IMP + L-aspartate + GTP = N(6)-(1,2-dicarboxyethyl)-AMP + GDP + phosphate + 2 H(+) [RHEA:15753]
  Cofactors: Mg(2+)
  Location: Cytoplasm
  Function: Plays an important role in the de novo pathway of purine nucleotide biosynthesis. Catalyzes the first committed step in the biosynthesis of AMP from IMP.
  Evidence for the pathway: by sequence model

Pathway: AMP biosynthesis via de novo pathway (purine metabolism) in Anaeromyxobacter dehalogenans (strain ATCC BAA-258 / DSM 21875 / 2CP-1).
